Organism: Homo sapiens
Source: miRTarBase
Content: experimentally tested microRNA to target interactions; genes are those of the organism named

Repressed targets with strong evidence (7):
- ERG (ETS transcription factor ERG): Luciferase reporter assay, qRT-PCR, Western blotting; PMID 32489464
- RAB12 (RAB12, member RAS oncogene family): Luciferase reporter assay, qRT-PCR, Western blot; PMID 26456833
- IGF1R (insulin like growth factor 1 receptor): EMSA, Luciferase reporter assay, qRT-PCR, Western blot; PMID 25875646
- SLC24A2 (solute carrier family 24 member 2): Luciferase reporter assay, qRT-PCR, Western blotting; PMID 31791013
- EGF (epidermal growth factor): Luciferase reporter assay, Microarray, qRT-PCR, Western blot; PMID 26876200
- FBXO8 (F-box protein 8): Luciferase reporter assay, Microarray, Western blot; PMID 27916606
- FBXW7 (F-box and WD repeat domain containing 7): qRT-PCR, Western blot; PMID 27398136

Weak evidence from HITS-CLIP, PMID 19536157 (2):
- PARD6G (par-6 family cell polarity regulator gamma)
- DMXL1 (Dmx like 1)

Weak evidence from HITS-CLIP, PMID 21572407 (9):
- ZNF529 (zinc finger protein 529)
- PPP1R16B (protein phosphatase 1 regulatory subunit 16B)
- LATS2 (large tumor suppressor kinase 2)
- KIAA1671 (KIAA1671)
- HACE1 (HECT domain and ankyrin repeat containing E3 ubiquitin protein ligase 1)
- ADAMTS9 (ADAM metallopeptidase with thrombospondin type 1 motif 9)
- ZNF850 (zinc finger protein 850)
- ADD2 (adducin 2)
- RARS2 (arginyl-tRNA synthetase 2, mitochondrial)

Weak evidence from HITS-CLIP, PMID 23313552 (7):
- ETV3 (ETS variant transcription factor 3)
- NFIC (nuclear factor I C)
- PACRGL (parkin coregulated like)
- PEAK1 (pseudopodium enriched atypical kinase 1)
- SFT2D3 (SFT2 domain containing 3)
- SNX2 (sorting nexin 2)
- USP5 (ubiquitin specific peptidase 5)

Weak evidence from HITS-CLIP, PMID 23824327 (17):
TNFAIP8, MX2, HEPHL1, CCDC137, ADAT2, DYM, CDIN1, LYRM7, SEPTIN7, RAB11FIP3, PPID, IFFO2, KCNQ5, RNF115, WDR3, ZKSCAN4, IGF1

Weak evidence from HITS-CLIP, PMID 24906430 (12):
ARRB1 BNC2 C12orf60 CDH6 FGF14 GLRA2 LPP NECAB1 SATB1 SPATA6 SPRY4 ZNF860

Weak evidence from HITS-CLIP, PMID 27418678 (22):
APRG1, ARHGEF9, EOGT, GLI2, INHBA, JAKMIP2, KAT6A, KCNQ3, LRP2BP, LRTM2, MYO5A, RSPO1, SERINC1, SMIM21, TBCK, TMEM151B, TSC22D2, UBE2E3, ZDHHC15, ZNF551, ZNF774, ZSWIM1

Weak evidence from HITS-CLIP, PMID 28735896 (1):
- GDF5-AS1 (GDF5 antisense RNA 1)

Weak evidence from PAR-CLIP, HITS-CLIP, PMID 21572407 (24):
- MMADHC (metabolism of cobalamin associated D)
- ATP7A (ATPase copper transporting alpha)
- SSPN (sarcospan)
- TRIM42 (tripartite motif containing 42)
- TAOK1 (TAO kinase 1)
- SMAD9 (SMAD family member 9)
- ZNF562 (zinc finger protein 562)
- ADH1B (alcohol dehydrogenase 1B (class I), beta polypeptide)
- LDHAL6A (lactate dehydrogenase A like 6A)
- TMEM47 (transmembrane protein 47)
- LRRC31 (leucine rich repeat containing 31)
- CHORDC1 (cysteine and histidine rich domain containing 1)
- POT1 (protection of telomeres 1)
- ASH1L (ASH1 like histone lysine methyltransferase)
- PLEKHM3 (pleckstrin homology domain containing M3)
- CYP4V2 (cytochrome P450 family 4 subfamily V member 2)
- RRAGC (Ras related GTP binding C)
- RGS4 (regulator of G protein signaling 4)
- USF3 (upstream transcription factor family member 3)
- AMER1 (APC membrane recruitment protein 1)
- ARHGAP42 (Rho GTPase activating protein 42)
- OSBPL9 (oxysterol binding protein like 9)
- EPHA1 (EPH receptor A1)
- ZHX3 (zinc fingers and homeoboxes 3)

Weak evidence from PAR-CLIP, PMID 20371350 (17):
- BTN3A3 (butyrophilin subfamily 3 member A3)
- DMD (dystrophin)
- FHL2 (four and a half LIM domains 2)
- FLVCR1 (FLVCR choline and heme transporter 1)
- G6PC1 (glucose-6-phosphatase catalytic subunit 1)
- H3-3B (H3.3 histone B)
- ID4 (inhibitor of DNA binding 4)
- KATNAL1 (katanin catalytic subunit A1 like 1)
- PLAAT3 (phospholipase A and acyltransferase 3)
- RGS5 (regulator of G protein signaling 5)
- RNF152 (ring finger protein 152)
- SHH (sonic hedgehog signaling molecule)
- SIGMAR1 (sigma receptor chaperone 1)
- ZFHX2 (zinc finger homeobox 2)
- ZNF134 (zinc finger protein 134)
- ZNF268 (zinc finger protein 268)
- ZNF655 (zinc finger protein 655)

Weak evidence from PAR-CLIP, PMID 21572407 (42):
- ATP2A2 (ATPase sarcoplasmic/endoplasmic reticulum Ca2+ transporting 2)
- CALHM5 (calcium homeostasis modulator family member 5)
- CTSE (cathepsin E)
- IRS1 (insulin receptor substrate 1)
- EDA2R (ectodysplasin A2 receptor)
- AIMP1 (aminoacyl tRNA synthetase complex interacting multifunctional protein 1)
- KLF6 (KLF transcription factor 6)
- PPP1CC (protein phosphatase 1 catalytic subunit gamma)
- PLCB1 (phospholipase C beta 1)
- PROX1 (prospero homeobox 1)
- APOL6 (apolipoprotein L6)
- ALG1 (ALG1 chitobiosyldiphosphodolichol beta-mannosyltransferase)
- MKLN1 (muskelin 1)
- ABI2 (abl interactor 2)
- FOXP1 (forkhead box P1)
- PLP1 (proteolipid protein 1)
- FREM2 (FRAS1 related extracellular matrix 2)
- DGKH (diacylglycerol kinase eta)
- FAM177A1 (family with sequence similarity 177 member A1)
- ENTPD5 (ectonucleoside triphosphate diphosphohydrolase 5)
- AR (androgen receptor)
- TRAF5 (TNF receptor associated factor 5)
- LHFPL2 (LHFPL tetraspan subfamily member 2)
- VAMP4 (vesicle associated membrane protein 4)
- CHIC1 (cysteine rich hydrophobic domain 1)
- TMTC3 (transmembrane O-mannosyltransferase targeting cadherins 3)
- GPBP1L1 (GC-rich promoter binding protein 1 like 1)
- FNIP1 (folliculin interacting protein 1)
- FOXC1 (forkhead box C1)
- MBNL2 (muscleblind like splicing regulator 2)
- CBX1 (chromobox 1)
- PCDH11Y (protocadherin 11 Y-linked)
- MXD1 (MAX dimerization protein 1)
- NDFIP2 (Nedd4 family interacting protein 2)
- IGLON5 (IgLON family member 5)
- CRIM1 (cysteine rich transmembrane BMP regulator 1)
- LIFR (LIF receptor subunit alpha)
- MYLK3 (myosin light chain kinase 3)
- GIMAP7 (GTPase, IMAP family member 7)
- GXYLT2 (glucoside xylosyltransferase 2)
- ACBD5 (acyl-CoA binding domain containing 5)
- CCSER2 (coiled-coil serine rich protein 2)

Weak evidence from PAR-CLIP, PMID 22012620 (10):
- GALNT3 (polypeptide N-acetylgalactosaminyltransferase 3)
- ERMP1 (endoplasmic reticulum metallopeptidase 1)
- TRIM13 (tripartite motif containing 13)
- SLC7A11 (solute carrier family 7 member 11)
- ESCO2 (establishment of sister chromatid cohesion N-acetyltransferase 2)
- BMPR1A (bone morphogenetic protein receptor type 1A)
- COL19A1 (collagen type XIX alpha 1 chain)
- PFN1 (profilin 1)
- GPR173 (G protein-coupled receptor 173)
- HSPA1A (heat shock protein family A (Hsp70) member 1A)

Weak evidence from PAR-CLIP, PMID 22100165 (1):
- LMOD3 (leiomodin 3)

Weak evidence from PAR-CLIP, PMID 23446348 (97):
- LHFPL5 (LHFPL tetraspan subfamily member 5)
- PCDH10 (protocadherin 10)
- CALML4 (calmodulin like 4)
- POPDC1 (popeye domain cAMP effector 1)
- NAA25 (N-alpha-acetyltransferase 25, NatB auxiliary subunit)
- NCAM2 (neural cell adhesion molecule 2)
- STN1 (STN1 subunit of CST complex)
- DBT (dihydrolipoamide branched chain transacylase E2)
- MLLT3 (MLLT3 super elongation complex subunit)
- USP25 (ubiquitin specific peptidase 25)
- SENP1 (SUMO specific peptidase 1)
- KLHL23 (kelch like family member 23)
- SLC35E3 (solute carrier family 35 member E3)
- RTN4RL1 (reticulon 4 receptor like 1)
- NEXMIF (neurite extension and migration factor)
- PALM2AKAP2 (PALM2 and AKAP2 fusion)
- IL6ST (interleukin 6 cytokine family signal transducer)
- HNRNPA0 (heterogeneous nuclear ribonucleoprotein A0)
- SLC2A12 (solute carrier family 2 member 12)
- AMD1 (adenosylmethionine decarboxylase 1)
- GRIN2B (glutamate ionotropic receptor NMDA type subunit 2B)
- KANSL1L (KAT8 regulatory NSL complex subunit 1 like)
- PURA (purine rich element binding protein A)
- CNTNAP5 (contactin associated protein family member 5)
- VENTX (VENT homeobox)
- TMEM106B (transmembrane protein 106B)
- SOX5 (SRY-box transcription factor 5)
- EPHA5 (EPH receptor A5)
- ITGA1 (integrin subunit alpha 1)
- HHIP (hedgehog interacting protein)
- UGT2B4 (UDP glucuronosyltransferase family 2 member B4)
- EPOR (erythropoietin receptor)
- DMAC2L (distal membrane arm assembly component 2 like)
- SV2B (synaptic vesicle glycoprotein 2B)
- NELL2 (neural EGFL like 2)
- GTF2H1 (general transcription factor IIH subunit 1)
- EHD3 (EH domain containing 3)
- CSRNP3 (cysteine and serine rich nuclear protein 3)
- SEC23IP (SEC23 interacting protein)
- PLAG1 (PLAG1 zinc finger)
- ABHD18 (abhydrolase domain containing 18)
- NLGN4X (neuroligin 4 X-linked)
- SLC35F6 (solute carrier family 35 member F6)
- GLRX2 (glutaredoxin 2)
- RUNX1T1 (RUNX1 partner transcriptional co-repressor 1)
- RBM22 (RNA binding motif protein 22)
- RBBP9 (RB binding protein 9, serine hydrolase)
- BRCC3 (BRCA1/BRCA2-containing complex subunit 3)
- ABHD13 (abhydrolase domain containing 13)
- HMGB2 (high mobility group box 2)
- KCNK12 (potassium two pore domain channel subfamily K member 12)
- DOCK7 (dedicator of cytokinesis 7)
- TSPAN2 (tetraspanin 2)
- E2F8 (E2F transcription factor 8)
- CREBRF (CREB3 regulatory factor)
- BTBD19 (BTB domain containing 19)
- ASB11 (ankyrin repeat and SOCS box containing 11)
- TSC22D3 (TSC22 domain family member 3)
- CABP4 (calcium binding protein 4)
- DENND4C (DENN domain containing 4C)
- CYGB (cytoglobin)
- LDLR (low density lipoprotein receptor)
- CYP4F11 (cytochrome P450 family 4 subfamily F member 11)
- BRI3BP (BRI3 binding protein)
- MON1B (MON1 vesicular trafficking associated B)
- PDE10A (phosphodiesterase 10A)
- TRIM2 (tripartite motif containing 2)
- TECRL (trans-2,3-enoyl-CoA reductase like)
- NT5DC1 (5'-nucleotidase domain containing 1)
- THSD7A (thrombospondin type 1 domain containing 7A)
- XRCC3 (X-ray repair cross complementing 3)
- MSANTD4 (Myb/SANT DNA binding domain containing 4 with coiled-coils)
- PMAIP1 (phorbol-12-myristate-13-acetate-induced protein 1)
- WDR72 (WD repeat domain 72)
- KLHL15 (kelch like family member 15)
- NRF1 (nuclear respiratory factor 1)
- PLEKHA3 (pleckstrin homology domain containing A3)
- CHAF1B (chromatin assembly factor 1 subunit B)
- DUSP7 (dual specificity phosphatase 7)
- F2RL1 (F2R like trypsin receptor 1)
- CFL2 (cofilin 2)
- KCNJ3 (potassium inwardly rectifying channel subfamily J member 3)
- OTX1 (orthodenticle homeobox 1)
- ANG (angiogenin)
- MAP7D1 (MAP7 domain containing 1)
- ENTHD1 (ENTH domain containing 1)
- ETV6 (ETS variant transcription factor 6)
- CD226 (CD226 molecule)
- PLXDC2 (plexin domain containing 2)
- CEP104 (centrosomal protein 104)
- DCUN1D3 (defective in cullin neddylation 1 domain containing 3)
- STARD8 (StAR related lipid transfer domain containing 8)
- EFCAB11 (EF-hand calcium binding domain 11)
- UBN2 (ubinuclein 2)
- PHF7 (PHD finger protein 7)
- PLEKHA6 (pleckstrin homology domain containing A6)
- PAPSS2 (3'-phosphoadenosine 5'-phosphosulfate synthase 2)

Weak evidence from PAR-CLIP, PMID 23592263 (15):
AGO2, AKT3, BRWD3, CCND1, INSIG2, MBD6, MGRN1, NT5C1B, NT5C1B-RDH14, PCGF3, RTL8A, RTL8C, SLITRK4, UGCG, ZNF449

Weak evidence from PAR-CLIP, PMID 26701625 (2):
SHANK3, SMTN

microRNA: hsa-miR-223-5p
